Organism: Clostridium botulinum (strain ATCC 19397 / Type A)

Sub-pathway: AMP from IMP
Step 1 of 2: Adenylosuccinate synthetase, gene purA (CLB_3709), UniProt A7FZF9, EC 6.3.4.4
  IMP + L-aspartate + GTP = N(6)-(1,2-dicarboxyethyl)-AMP + GDP + phosphate + 2 H(+) [RHEA:15753]
  Cofactors: Mg(2+)
  Location: Cytoplasm
  Evidence for the pathway: by sequence model

Pathway: AMP biosynthesis via de novo pathway (purine metabolism) in Clostridium botulinum (strain ATCC 19397 / Type A).
